Relations of Homo sapiens FBXL2 in Comparative Toxicogenomics Database, through Pathway Commons
This database curates links between chemicals and genes. Its gene-to-gene pairs are inferred by rule, often only because both genes are linked to the same chemical, so the cited papers may not show a direct effect.

FBXL2 is affected by (-)-epigallocatechin 3-gallate [PMID 22079256]; 2,2',4,4',5,5'-hexachlorobiphenyl [PMID 20638727]; 2,2',5,5'-tetrachlorobiphenyl [PMID 36804509]; CGP 52608 [PMID 28238834]; N(alpha)-methyl-L-tryptophan [PMID 31054353]; acrylamide [PMID 32763439]; benzo[a]pyrene [PMID 27901495]; capsaicin [PMID 36044967]; chromium(6+) [PMID 30690063]; cisplatin [PMID 27392435]; cobalt dichloride [PMID 17553155, 19320972]; cyclosporin A [PMID 27989131]; doxorubicin [PMID 29803840]; lead(0) [PMID 28903495]; permethrin [PMID 37047231]; potassium chromate [PMID 22079256, 22714537]; quercetin [PMID 21632981]; sunitinib [PMID 31533062]; valproic acid [PMID 17963808, 21427059, 23179753, 24935251, 25979313, 29154799].
FBXL2 is in a complex with RORA.